EC 4.1.1.B4: UDP-N-acetylglucosaminuronate decarboxylase (BRENDA)
Reaction: UDP-N-acetylglucosaminuronic acid = UDP-N-acetylxylosamine + CO2
Class: Lyases > Carbon-carbon lyases > Carboxy-lyases
Synonyms: UXNAcS

Gu, X.; Glushka, J.; Lee, S.G.; Bar-Peled, M. Biosynthesis of a new UDP-sugar, UDP-2-acetamido-2-deoxyxylose, in the human pathogen Bacillus cereus subspecies cytotoxis NVH 391-98 (2010), J. Biol. Chem., 285, 24825-24833.
Organisms: Bacillus cytotoxicus NVH 391-98
Protein: UXNAcS (A7GKX7)
Reaction and mechanism: UDP-N-acetylglucosaminuronic acid = UDP-N-acetylxylosamine + CO2 (exogenous NAD+ required. The enzyme-bound NAD+ is not released as NADH during the C-4 oxidation/reduction cycle)
Substrates and products: UDP-N-acetyl-glucosamine 6-dehydrogenase and UDP-N-acetylglucosaminuronic acid decarboxylase catalyze the enzymatic conversion of UDP-N-acetyl-glucosamine to UDP-N-acetylxylosamine. No substrate: UDP-glucuronic acid and UDP-galacturonic acid; UDP-N-acetylglucosaminuronic acid -> UDP-N-acetylxylosamine + CO2
Cofactors: NADP+ cannot substitute for NAD+; NAD+ (exogenous NAD+ required. The enzyme-bound NAD+ is not released as NADH during the C-4 oxidation/reduction cycle)
Inhibitors (-): NADH (0.5 mM, presence of 0.5 mM NAD+, no residual activity); NADPH (0.5 mM, presence of 0.5 mM NAD+, 92% residual activity); UDP (0.5 mM, presence of 0.5 mM NAD+, 48% residual activity); UDP-glucuronic acid (0.5 mM, presence of 0.5 mM NAD+, 70% residual activity); UMP (0.5 mM, presence of 0.5 mM NAD+, 93% residual activity)
KM: 0.067 mM for UDP-N-acetylglucosaminuronic acid (pH 8.2, 37°C)
kcat: 0.47 s-1 for UDP-N-acetylglucosaminuronic acid (pH 8.2, 37°C)
kcat/KM: 7 mM-1 s-1 for UDP-N-acetylglucosaminuronic acid (pH 8.2, 37°C)
Subunits: dimer (x * 35000, SDS-PAGE)
Molecular weight: 35000 Da (x * 35000, SDS-PAGE); 70200 Da (gel filtration)
pH optimum: 8.2
pH range: 4 (no activity below)
Temperature optimum: 37 °C
Cloning: expression in Escherichia coli
Purification: recombinant protein
Names used: UXNAcS